Pyridoxal 5'-phosphate biosynthesis in Saccharolobus islandicus (strain M.14.25 / Kamchatka #1) (Sulfolobus islandicus)

Class: Cofactor biosynthesis

Member: Pyridoxal 5'-phosphate synthase subunit PdxS, gene pdxS (M1425_1559), UniProt C3MW86, EC 4.3.3.6
  aldehydo-D-ribose 5-phosphate + D-glyceraldehyde 3-phosphate + L-glutamine = pyridoxal 5'-phosphate + L-glutamate + phosphate + 3 H2O + H(+) [RHEA:31507]
  Evidence for the pathway: by sequence model
Member: Pyridoxal 5'-phosphate synthase subunit PdxT, gene pdxT (M1425_1558), UniProt C3MW85, EC 4.3.3.6, 3.5.1.2
  aldehydo-D-ribose 5-phosphate + D-glyceraldehyde 3-phosphate + L-glutamine = pyridoxal 5'-phosphate + L-glutamate + phosphate + 3 H2O + H(+) [RHEA:31507]
  L-glutamine + H2O = L-glutamate + NH4(+) [RHEA:15889]
  Evidence for the pathway: by sequence model
